S-adenosyl-L-methionine:arsenous acid As-methyltransferase
KEGG reaction R12918

## Equation
2 S-Adenosyl-L-methionine + Arsenic triglutathione + 2 Thioredoxin + H2O <=> 2 S-Adenosyl-L-homocysteine + Dimethylarsinous acid + 3 Glutathione + 2 Thioredoxin disulfide

## Compounds
* H2O (C00001, H2O)
* S-Adenosyl-L-methionine (C00019, C15H22N6O5S)
* S-Adenosyl-L-homocysteine (C00021, C14H20N6O5S)
* Glutathione (C00051, C10H17N3O6S)
* Thioredoxin (C00342, C10H14N4O4S2R4)
* Thioredoxin disulfide (C00343, C10H12N4O4S2R4)
* Dimethylarsinous acid (C20300, C2H7AsO)
* Arsenic triglutathione (C22431, C30H48AsN9O18S3)

## Enzymes
* arsenite methyltransferase (EC 2.1.1.137)

## Cross-references
* RHEA: 69467
